MNXR135716: acyl-[acyl-carrier-protein] synthetase  (n-C14:1)

Reaction: diphosphate + (Z)-tetradec-7-enoyl-[acyl-carrier protein] + AMP = ATP + ACP + tetradecenoic acid
Not balanced or not checked.
Compounds:
- diphosphate (MNXM11; chebi:33019), HO7P2, charge -3, SMILES [H]OP(=O)([O-])OP(=O)([O-])[O-]
- (Z)-tetradec-7-enoyl-[acyl-carrier protein] (MNXM1469; chebi:76519), C14H25OS*, charge 0, SMILES [*]SC(=O)CCCCC/C=C\CCCCCC
- AMP (MNXM728294; chebi:456215), C10H12N5O7P, charge -2, SMILES NC1=NC=NC2=C1N=CN2[C@@H]1O[C@H](COP(=O)([O-])[O-])[C@@H](O)[C@H]1O
- ATP (MNXM3; chebi:30616), C10H12N5O13P3, charge -4, SMILES NC1=NC=NC2=C1N=CN2[C@@H]1O[C@H](COP(=O)([O-])OP(=O)([O-])OP(=O)([O-])[O-])[C@@H](O)[C@H]1O
- ACP (MNXM740696; seedM:cpd11493)
- tetradecenoic acid (MNXM83847; chebi:36004), CHO2*, charge 0, SMILES [*]C(=O)O
EC numbers: 6.2.1.20 (long-chain-fatty-acid--[acyl-carrier-protein] ligase)

The same reaction in each source database:
- ModelSEED rxn08015 (acyl-[acyl-carrier-protein] synthetase  (n-C14:1); AACPS2; acyl-[acyl-carrier-protein] synthetase (n-C14:1)): ATP + ACP + tetradecenoate = PPi + AMP + 2 H+ + Tetradecenoyl-ACP
